Pathway figure: Schematic model for the roles of p120 catenin in the signaling pathways  leading to growth factor–induced RhoA stimulation and cell migration
Paper: p120 Catenin Is Required for Growth Factor–dependent Cell Motility  and Scattering in Epithelial Cells. Mauro Cozzolino, et al. Mol Biol Cell. 2003 May;14(5):1964-1977. PMC165090, F8
Candidate Homo sapiens genes, from OCR of the figure and alias matching: RHOA, RAC1, VAV2, SRC
Candidate Mus musculus genes, from OCR of the figure and alias matching: ras, Rhoa, Rac1, Vav2, Src

Caption: Schematic model for the roles of p120 catenin in the signaling pathways leading to growth factor–induced RhoA stimulation and cell migration. Under unstimulated conditions Ras/PI3K and the small GTPases RhoA and Rac are present in the cell in an inactive state, and p120 catenin is mainly bound to cadherin complexes. On engagement of RTKs (Met) by growth factors (HGF) and ensuing activation of Ras, signals are propagated downstream in order to activate Rac1 transiently and RhoA steadily. The integrity of the PI3K pathway, but not of the MEK pathway, appears to play a critical role in activation of Rho GT-Pases. Long-term activation of RhoA, which is required for epithelial-mesenchimal transition, on the one hand appears to be negatively controlled by Rac and on the other hand is achieved through the collaboration of a Ras-independent pathway originated at the cell surface and involving the integrity of p120 catenin. All these pathways likely converge either on a direct interaction of p120 with RhoA or on yet undefined regulators of the GEF (e.g., Vav2) or GAP families. It is postulated that in order to coordinately modulate cell motility and weaken cell–cell adhesion, RTK activation somewhat impinges on p120 catenin function, by posttranslational modifications at the N-terminus or by affecting its localization. One likely candidate is c-Src tyrosine kinase that lies downstream of RTKs and may control cell motility acting both upstream, by affecting p120 phosphorylation state, and downstream of RhoA.
